MNXR163241: Transport of ValArgGly, Extracellular

Reaction: PMF (MNXM01) [side 1] + Valyl-Arginyl-Glycine (MNXM744973) [side 1] = PMF (MNXM01) [side 2] + Valyl-Arginyl-Glycine (MNXM744973) [side 2]
Mass and charge balanced. Transport between compartments.
Compounds:
- PMF (MNXM01; mnx:PMF), H, charge 1, SMILES [H+]
- Valyl-Arginyl-Glycine (MNXM744973; biggM:valarggly), C13H27N6O4, charge 1, SMILES CC(C)[C@@H](N)C(=O)N[C@@H](CCCNC(N)=[NH2+])C(=O)NCC(=O)O

The same reaction in each source database:
- BiGG VALARGGLYt (Transport of ValArgGly, Extracellular): H+ [cytosol] + Valyl-Arginyl-Glycine [cytosol] = H+ [extracellular] + Valyl-Arginyl-Glycine [extracellular]
- VMH VALARGGLYt: h [extracellular] + Valyl-Arginyl-Glycine [extracellular] => h [cytosol] + Valyl-Arginyl-Glycine [cytosol]
